Type: synthetic organic

Targets:
- phosphatidylinositol-4,5-bisphosphate 3-kinase catalytic subunit beta [PIK3CB] (inhibitor, inhibition; pIC50 6.0; human; PMID 24919154)
- phosphatidylinositol-4,5-bisphosphate 3-kinase catalytic subunit delta [PIK3CD] (inhibitor, inhibition; pIC50 7.8; human; PMID 24919154)

Ligand: PI-3065